prnpa (ZFIN:ZDB-GENE-041217-6)
GO-CAM causal activity model. Organism: Danio rerio.

Annotated activities:
- prnpa has copper ion binding [direct assay: PMID 18942875]
- prnpa has superoxide dismutase activity [direct assay: PMID 19586023]